Data on one enzyme class from the literature (BRENDA)
Reaction: + 2 reduced ferredoxin [iron-sulfur] cluster + = + + 2 oxidized ferredoxin [iron-sulfur] cluster +
Substrates and products in Rhizorhabdus wittichii: acetochlor + reduced ferredoxin [iron-sulfur] cluster + O2 -> 2-chloro-N-(2,6-diethylphenyl)acetamide + acetyl formate + reduced ferredoxin [iron-sulfur] cluster + H2O [Chen 2014]; alachlor + reduced ferredoxin [iron-sulfur] cluster + O2 -> 2-chloro-N-(2,6-diethylphenyl)acetamide + allyl formate + reduced ferredoxin [iron-sulfur] cluster + H2O [Chen 2014]; butachlor + reduced ferredoxin [iron-sulfur] cluster + O2 -> 2-chloro-N-(2,6-diethylphenyl)acetamide + butyl formate + reduced ferredoxin [iron-sulfur] cluster + H2O [Chen 2014]
Cofactors in Rhizorhabdus wittichii: NADH (NADH, but not NADPH, supports the enzyme activity) [Chen 2014]
Metals and ions in Rhizorhabdus wittichii: Ca2+ (moderately stimulates enzyme activity) [Chen 2014]; Co2+ (moderately stimulates enzyme activity) [Chen 2014]; Cr2+ (moderately stimulates enzyme activity) [Chen 2014]; Fe2+ (stimulates enzyme activity) [Chen 2014]; Mg2+ (stimulates enzyme activity) [Chen 2014]; Mn2+ (moderately stimulates enzyme activity) [Chen 2014]
Inhibitors (-) in Rhizorhabdus wittichii: Ag+ (severely inhibits enzyme activity) [Chen 2014]; Cu2+ (severely inhibits enzyme activity) [Chen 2014]; EDTA (significantly inhibits enzyme activity) [Chen 2014]; Hg2+ (severely inhibits enzyme activity) [Chen 2014]; Ni2+ (severely inhibits enzyme activity) [Chen 2014]; Pb2+ (severely inhibits enzyme activity) [Chen 2014]; Zn2+ (severely inhibits enzyme activity) [Chen 2014]
Function in Rhizorhabdus wittichii: metabolism (the enzyme is involved in the N-dealkylation of chloroacetanilide herbicides) [Chen 2014]
pH optimum in Rhizorhabdus wittichii: 7 [Chen 2014]
Temperature optimum in Rhizorhabdus wittichii: 35 °C [Chen 2014]
Cloning in Rhizorhabdus wittichii: expressed in Escherichia coli BL21(DE3) cells [Chen 2014]
Purification in Rhizorhabdus wittichii: Ni-affinity column chromatography [Chen 2014]
Substrates and products in Sphingobium quisquiliarum: acetochlor + reduced ferredoxin [iron-sulfur] cluster + O2 -> 2-chloro-N-(2,6-diethylphenyl)acetamide + acetyl formate + reduced ferredoxin [iron-sulfur] cluster + H2O [Chen 2014]; alachlor + reduced ferredoxin [iron-sulfur] cluster + O2 -> 2-chloro-N-(2,6-diethylphenyl)acetamide + allyl formate + reduced ferredoxin [iron-sulfur] cluster + H2O [Chen 2014]; butachlor + reduced ferredoxin [iron-sulfur] cluster + O2 -> 2-chloro-N-(2,6-diethylphenyl)acetamide + butyl formate + reduced ferredoxin [iron-sulfur] cluster + H2O [Chen 2014]
Cofactors in Sphingobium quisquiliarum: NADH (NADH, but not NADPH, supports the enzyme activity) [Chen 2014]
Metals and ions in Sphingobium quisquiliarum: Ca2+ (moderately stimulates enzyme activity) [Chen 2014]; Co2+ (moderately stimulates enzyme activity) [Chen 2014]; Cr2+ (moderately stimulates enzyme activity) [Chen 2014]; Fe2+ (stimulates enzyme activity) [Chen 2014]; Mg2+ (stimulates enzyme activity) [Chen 2014]; Mn2+ (moderately stimulates enzyme activity) [Chen 2014]
Inhibitors (-) in Sphingobium quisquiliarum: Ag+ (severely inhibits enzyme activity) [Chen 2014]; Cu2+ (severely inhibits enzyme activity) [Chen 2014]; EDTA (significantly inhibits enzyme activity) [Chen 2014]; Hg2+ (severely inhibits enzyme activity) [Chen 2014]; Ni2+ (severely inhibits enzyme activity) [Chen 2014]; Pb2+ (severely inhibits enzyme activity) [Chen 2014]; Zn2+ (severely inhibits enzyme activity) [Chen 2014]
Function in Sphingobium quisquiliarum: metabolism (the enzyme is involved in the N-dealkylation of chloroacetanilide herbicides) [Chen 2014]
pH optimum in Sphingobium quisquiliarum: 7 [Chen 2014]
Temperature optimum in Sphingobium quisquiliarum: 35 °C [Chen 2014]
Cloning in Sphingobium quisquiliarum: expressed in Escherichia coli BL21(DE3) cells [Chen 2014]
Purification in Sphingobium quisquiliarum: Ni-affinity column chromatography [Chen 2014]
Substrates and products in Rhizorhabdus wittichii DC-6: acetochlor + reduced ferredoxin [iron-sulfur] cluster + O2 -> 2-chloro-N-(2,6-diethylphenyl)acetamide + acetyl formate + reduced ferredoxin [iron-sulfur] cluster + H2O [Chen 2014]; alachlor + reduced ferredoxin [iron-sulfur] cluster + O2 -> 2-chloro-N-(2,6-diethylphenyl)acetamide + allyl formate + reduced ferredoxin [iron-sulfur] cluster + H2O [Chen 2014]; butachlor + reduced ferredoxin [iron-sulfur] cluster + O2 -> 2-chloro-N-(2,6-diethylphenyl)acetamide + butyl formate + reduced ferredoxin [iron-sulfur] cluster + H2O [Chen 2014]
Substrates and products in Sphingobium quisquiliarum DC-2: acetochlor + reduced ferredoxin [iron-sulfur] cluster + O2 -> 2-chloro-N-(2,6-diethylphenyl)acetamide + acetyl formate + reduced ferredoxin [iron-sulfur] cluster + H2O [Chen 2014]; alachlor + reduced ferredoxin [iron-sulfur] cluster + O2 -> 2-chloro-N-(2,6-diethylphenyl)acetamide + allyl formate + reduced ferredoxin [iron-sulfur] cluster + H2O [Chen 2014]; butachlor + reduced ferredoxin [iron-sulfur] cluster + O2 -> 2-chloro-N-(2,6-diethylphenyl)acetamide + butyl formate + reduced ferredoxin [iron-sulfur] cluster + H2O [Chen 2014]

Enzyme: EC 1.14.15.23: chloroacetanilide N-alkylformylase.
Synonyms: cndA
Protein in Rhizorhabdus wittichii: cndA (A0A059WLZ7) [Chen 2014]
Names used in Rhizorhabdus wittichii: cndA [Chen 2014]
Protein in Sphingobium quisquiliarum: studied in [Chen 2014]
Names used in Sphingobium quisquiliarum: cndA [Chen 2014]
Protein in Rhizorhabdus wittichii DC-6: cndA (A0A059WLZ7) [Chen 2014]
Protein in Sphingobium quisquiliarum DC-2: studied in [Chen 2014]

References:
[Chen 2014] Chen, Q.; Wang, C.H.; Deng, S.K.; Wu, Y.D.; Li, Y.; Yao, L.; Jiang, J.D.; Yan, X.; He, J.; Li, S.P. Novel three-component Rieske non-heme iron oxygenase system catalyzing the N-dealkylation of chloroacetanilide herbicides in sphingomonads DC-6 and DC-2 (2014), Appl. Environ. Microbiol., 80, 5078-5085 .